Compound: (-)-Tylocrebrine
KEGG compound C10620

## Properties
Formula: C24H27NO4
Exact mass: 393.1940
Mol weight: 393.47

## Cross-references
CAS: 61302-92-9
PubChem: 12803
ChEBI: 120
KNApSAcK: C00002366
J-GLOBAL: J2.770.900A
